Curated chemical-gene interactions, Comparative Toxicogenomics Database (part 1 of 2)
Organism: Mus musculus

The compound results in decreased expression of mRNA:
- Abhd14a, Abi3bp, Acp3, Adam12, Adam19, Adamts2, Adamts5, Adgrg4, Adgrl4, Agps, Ak5, Akr1b1, Akr1c14, Aldh1a3, Alx1, Amacr, Angpt2, Angptl7, Ankrd34b, Anks1b, Ano4, Ano5, Apbb1ip, Apcs, Aplnr, Apol10b, Apol9b, Arhgap30, Armh4, Astn1, Asxl3, Atg9b, Atp11a, B4galt5, Bcat1, Bcl6b, Bgn, Bst2, Btk, Btnl9, C1qtnf2, C1qtnf3, C1ra, C7, C8a, Card11, Ccdc180, Ccdc40, Ccdc80, Ccn2, Ccna2, Ccnb1, Ccr7, Cd180, Cd22, Cd274, Cd28, Cd300ld, Cd34, Cd40, Cd44, Cd52, Cd53, Cd72, Cd74, Cdc20, Cdh11, Cdk1, Cenpe, Cenpf, Ces1g, Ces2b, Ces2h, Cfap70, Cfb, Cfh, Chst2, Ckap2, Ckap2l, Cldn18, Clec12a, Clec9a, Clspn, Clstn2, Cmtm3, Cndp2, Cnrip1, Cntn1, Cntn5, Cntnap5a, Col14a1, Col15a1, Col19a1, Col1a1, Col1a2, Col3a1, Col5a1, Col5a2, Col6a3, Col6a6, Colec11, Colec12, Coro1a, Cpm, Cpxm1, Crppa, Cryaa, Csgalnact1, Ctnna2, Ctss, Cx3cr1, Cxcl14, Cxcl9, Cybb, Cyp2j13, Cyp51, Cyth4, Dact1, Dchs1, Dclk2, Dcst1, Ddr2, Ddx4, Defb19, Dkk2, Dll4, Dock2, Dpt, Dpysl3, Dsel, Ecm2, Edil3, Egfl6, Egflam, Ehd4, Emid1, Eml5, Epb41l2, Epha3, Epha4, Ephb1, Erg, Esco2, Esm1, Esr1, Ets1, F2r, F2rl3, Fancd2os, Fbln1 (PMID 36851058)
- Fbln5, Fbln7, Fbn1, Fcer1g, Fcgbp, Fgl2, Fhl2, Flt4, Fn1, Fndc1, Foxm1, Frem1, Frmd6, Frmpd3, Frzb, Fscn1, Fsd1l, Fyb1, Gabra3, Gabrb3, Gask1b, Gatm, Gbp10, Gbp11, Gbp2, Gbp3, Gbp4, Gbp5, Gbp6, Gbp9, Ggct, Gimap6, Gja1, Gng2, Gpm6a, Gpm6b, Gpr132, Gpr183, Gpr65, Gsap, Gucy2g, H2-Aa, H2-Ab1, H2-DMa, H2-DMb2, H2-Eb1, H2-Oa, H2-Q6, Hapln1, Havcr2, Hcar1, Henmt1, Hgf, Hic1, Hmcn1, Hmgcr, Hrob, Hs6st2, Hsd3b2, Hsd3b9, Hsf2bp, Idi1, Ifi47, Ifit1, Ifit3, Igf1, Igfbp3, Igfbp5, Iglc2, Igsf10, Iigp1, Iigp1c, Ikzf1, Il10ra, Il16, Il21r, Inmt, Inpp4b, Irf5, Irf7, Irgm2, Islr, Itga8, Itga9, Itgal, Itgax, Itih2, Itpripl2, Jchain, Kcne4, Kcng1, Kcnj8, Kcnk2, Kcnt2, Kdelr3, Kdr, Kif11, Kif20b, Lama2, Lama4, Laptm5, Ldb2, Ldc1, Lepr, Lgi3, Lhfpl6, Lipo2, Lipo3, Lmo2, Lpar4, Lpl, Lrrc18, Lrrc55, Lrriq1, Lsm5, Ltb, Ltbp1, Ltbp4, Lum, Ly86, Ly9, Lypla1, Marcks, Mastl, Matn2, Mcm6, Med14, Mef2c, Meis2, Mep1b, Mgl2, Mgp, Mki67, Mmp12, Mmp13, Mmp2, Mpeg1, Mpp4, Mpv17l, Mrc2, Ms4a4c, Mtmr7, Mtrex, Myct1, Mylk3, Myo1g, Myo5a, Myom3, Naip2, Nalcn (PMID 36851058)
- Nckap1l, Ndrg4, Ndst3, Nid1, Nlgn1, Nlrc4, Nlrc5, Nlrp1b, Nos2, Npm3, Npr3, Nr2e3, Nrep, Nrp2, Nwd2, Oasl2, Odc1, P2ry10, Pah, Paqr8, Parp14, Parpbp, Pbk, Pcdh12, Pcdh18, Pcdhb12, Pcolce2, Pde6a, Pdgfra, Phf11d, Pianp, Pik3ap1, Pik3cd, Pik3cg, Pilrb1, Pkia, Pla2r1, Plcb2, Plpp4, Plxna4, Plxnc1, Plxnd1, Postn, Prelp, Prex2, Prim1, Prkar2b, Prkd3, Prok1, Proz, Prss35, Psmb9, Ptpn7, Ptprc, Ptprq, Pzp2, Rab36, Rac2, Rapgef5, Rasal3, Rcn3, Rnase6, Rnf180, Rnf24, Robo3, Rsad2, Rtp4, Sash3, Scai, Scube1, Sdc3, Selenbp2, Selplg, Sema3a, Sema3d, Serping1, Sfrp4, Shoc1, Siglecg, Slamf8, Slamf9, Slc12a2, Slc14a1, Slc17a3, Slc17a4, Slc22a22, Slc22a26, Slc22a28, Slc22a30, Slc22a7, Slc4a11, Slc6a15, Slc7a13, Slc9a8, Slfn5, Slitrk6, Smcp, Snx31, Sp100, Spats2l, Spdl1, Spef2, Srd5a2, Srpx, Srpx2, St8sia1, Stil, Stpg3, Svep1, Syk, Synpo2, Syt15, Tbc1d2b, Tbx10, Tc2n, Tcf21, Tek, Tent5a, Tgfbi, Tgm7, Tgtp1, Tgtp2, Thrsp, Thy1, Tifab, Tll1, Slc9d1, Tmem14a, Tmem204, Tmem229b, Tmem71, Tnc, Tnfrsf11a, Tnip3, Tnn, Top2a, Tpx2, Trdn, Trib2, Tril, Trim30a, Trim59, Tro, Trps1, Tspan13, Txk, Tyrobp, Tyw3, Uba7, Ubiad1 (PMID 36851058)
- Ugt2b37, Ugt2b38, Ugt8a, Vcan, Vps8, Vwa1, Wdfy4, Wfdc16, Wfdc17, Xaf1, Zbp1, Zfp239, Zfp455 (PMID 36851058)
- Gpx1, Hmox1, Nfe2l2, Nqo1 (PMID 35268077)
- Cat, Gpx2, Il1b (PMID 36572071)
- Mt1, Mt2 (PMID 20826540)

The compound results in increased expression of mRNA:
- A4galt, Abca17, Abcb1b, Abcc2, Abcc4, Abhd15, Acaa1b, Acaa2, Acat3, Acnat1, Acnat2, Acot1, Acot2, Acot3, Acot5, Acot8, Acox1, Acox2, Acsf2, Acsl1, Adm, Adora2b, Adra1d, Adra2b, Agt, Alas1, Aldh1a1, Aldh1a7, Aldh1l1, Aldh3b1, Alox15, Alpl, Angptl4, Angptl8, Aox1, Apoa4, Apoc3, Apod, Apoe, Apoh, Aqp8, Areg, Arg2, Armc12, Asb11, Atf3, Atf5, Atp6v0a4, Bag2, Bbox1, Bcl2l1, Bdkrb2, Bhmt, Bhmt1b, Blvrb, Bmp6, C3, Capg, Ca5a, Cbr1, Cbr3, Cdc34, Cdkn1a, Ceacam3, Cebpa, Cebpb, Chchd10, Chrdl2, Chrna2, Chst13, Cidec, Cited4, Clcf1, Cldn14, Cldn4, Cnnm4, Col13a1, Cotl1, Cox6b2, Cpt2, Creb3l3, Creg1, Creld1, Creld2, Crybg2, Ctcfl, Cxcl1, Cyp17a1, Cyp26b1, Cyp27a1, Cyp27b1, Cyp2a5, Cyp2b10, Cyp2d10, Cyp2d22, Cyp2d9, Cyp2f2, Cyp4a10, Cyp4a12b, Cyp4a14, Cyp4a31, Cyp4a32, Ddc, Decr2, Degs1l, Depp1, Dgat2, Dpys, Dusp8, Eci1, Ehhadh, Eif4ebp1, Eif4ebp3, Eif6, Endou, Eno1, Enox1, Ethe1, Evpl, Extl1, Fabp1, Fam163a, Fam20a, Fam25a, Fbp2, Fga, Fgb, Fgf18, Fgf21, Fgfbp1, Fgg, Fitm1, Fkbp5, Fosl1, Ftcd, Fth1, Ftl1-ps1, G0s2, G6pdx, Gc, Gdf15, Ggt6, Gjb1, Gldc, Glrx, Glrx5, Glud1, Gnat1, Gnmt, Gpd1 (PMID 36851058)
- Gpr135, Gpt, Grina, Gsta1, Gsta2, Gsta3, Gsta4, Gsta5, Gstm1, Gstm3, Gstm4, Gstm6, Gstm7, Gstp1, Gstp3, Guca2b, Hacd1, Hacl1, Hfe, Hif3a, Hmga1, Hmgcs2, Hpcal1, Hpd, Hpdl, Hspb6, Hspb8, Htatip2, Hyal1, Icam1, Id1, Id3, Ier5l, Ifitm10, Ifrd1, Igf2bp2, Igfals, Inava, Inpp5a, Itga7, Itih3, Junb, Kcnip2, Kctd1, Kif5a, Klk1b24, Klk1b27, Krt18, Krt20, Krt8, Kynu, Lcn2, Lgals3, Lgals4, Lgi2, Lif, Lonrf3, Lpar2, Lpo, Lrg1, Lrit1, Lrmda, Ly6f, Mab21l3, Mab21l4, Mad2l2, Maff, Maob, Map2k3, Map3k6, Map7d2, Mapre3, Mfsd12, Mgll, Mgst1, Mgst3, Mif, Mknk2, Mt1, Mt2, Mtarc1, Mthfd2, Myc, Naa80, Nags, Nat8f5, Ncoa4, Ncs1, Ndrg1, Nectin1, Nkain1, Noct, Notum, Nppb, Nr1i2, Nr1i3, Nrg1, Nsun7, Nuak2, Oplah, P4ha2, Parp10, Pbld2, Pbx4, Pck1, Pcsk4, Pdk4, Pdxk, Pgls, Pim3, Pir, Pklr, Pla2g12a, Plcxd1, Plin2, Plin4, Plin5, Plk3, Ppp1r15a, Prg4, Prodh, Prr15, Prr5, Prxl2b, Psap, Psat1, Psg16, Psmd11, Pxmp4, Rab5if, Rasl10b, Rasl12, Rbpms, Rcan1, Reep6, Retsat, Rhod, Ripply1, Rtkn, Rundc3a, S100a10, Saa4, Sbno2, Sec14l4, Serpina1a, Serpina3m, Serpina3n, Sh3tc2, Shisa4, Slc13a2 (PMID 36851058)
- Slc16a1, Slc16a6, Slc17a9, Slc19a1, Slc20a1, Slc22a3, Slc23a3, Slc25a20, Slc25a22, Slc25a25, Slc26a6, Slc27a1, Slc30a8, Slc38a3, Slc45a3, Slc48a1, Slc5a10, Slc6a13, Slc6a18, Slc6a4, Smpd5, Snta1, Socs3, Sowahb, Sox9, Spatc1, Spns2, Sprr2g, Sqstm1, Srxn1, Stat3, Stk40, Stra6l, Sult1a1, Susd3, Svopl, Synpo2l, Tagln2, Tbx2, Tchhl1, Them6, Tiam2, Tkt, Tm6sf2, Tmco4, Tmem151a, Tmem171, Tmem205, Tmem253, Tmem37, Tmem52, Tmem53, Tmie, Tnfrsf12a, Tox2, Trf, Trib3, Trim67, Tsc22d1, Tsku, Tuba1c, Tubb2a, Ucp2, Ugdh, Ugt1a1, Ugt1a10, Ugt1a2, Ugt1a6a, Ugt1a9, Ugt2b35, Uroc1, Vat1, Vgf, Vnn1, Vwa3a, Wfdc2, Wsb1, Wwc1, Xdh, Yjefn3, Zbtb16 (PMID 36851058)
- Ftl1, Gclc, Gclm, Gpx4, Gsr, Me1, Pgd, Prdx1, Prdx3, Txn2 (PMID 16962985)
- Ddit3, Egr1, Fos, Hmox1, Nqo1, Txnrd1 (PMID 20826540)
- Atf6, Eif2ak3 (PMID 32536062)
- Bcl2l11, Casp3 (PMID 26785375)
- Foxo1 (PMID 27057282)

The compound results in decreased expression of protein:
- Acsl3, Actbl2, Adh7, Akr1b8, Aldh1a2, Ankrd13a, Apbb2, Apoc3, Apom, Aqp4, Arhgap35, Arhgef6, Art4, Atox1, Atp6v0a2, Atp8b1, B4galt1, Bcas2, Bcat1, Bcl10, Bicd1, Bop1, C1s1, Cadm3, Caml, Zng1, Cbx8, Vma22, Ccdc124, Ccdc167, Ccdc85c, Cd5l, Cdkal1, Cds1, Cemip2, Cfap20, Chchd1, Chchd2, Clcn4, Clec3b, Cltrn, Cmip, Cnn1, Cox20, Cox4i1, Cpsf7, Cradd, Cxadr, Cyp2a4, Dcaf8, Dctn6, Ddx49, Depdc5, Dhcr7, Dlg4, Dnaja3, Dnajc15, Dnph1, Dstyk, Elp1, Engase, Entpd2, Eogt, Fam20b, Fam32a, Fcer1g, Fgd5, Fhip1b, Fn3k, Fra10ac1, Frmd6, Frmd8, Fuom, Fxyd2, Gamt, Gba2, Gbp5, Gca, Gpatch11, Gpc4, Gpt2, Grpel2, Grpr, Gsdmd, Gypc, H2-Eb1, H2-Q10, Heatr3, Hgsnat, Hid1, Hnf1b, Hsd17b2, Ift27, Imp4, Iqank1, Jagn1, Kdelr1, Keap1, Khdc4, Kifc3, Kl, Lamc3, Las1l, Lgals8, Lias, Lpl, Ltbp4, Man2b2, Map3k3, Mettl5, Mfsd8, Mib2, Mtif3, Mto1, Mxra8, Myct1, Myl9, Nat8f3, Nck2, mt-Nd1, mt-Nd2, Ndufa11, Nfrkb, Nol3, Nolc1, Nr2f6, Nrip2, Nubp2, Nucb2, Nudt10, Nudt2, Ormdl1, Otub1, P3h3, Pawr, Pcnp, Pde2a, Phf8, Pik3r2, Plbd2, Plekhd1, Pop4, Ppfia3, Pqbp1, Prpf39, Prr15l, Prr5, R3hcc1, Rab5b, Rabl2 (PMID 36851058)
- Rabl6, Retreg1, Rho, Rnf126, Rpl37, Rpl37a, Rps26, Saysd1, Scamp4, Sdf2l1, Sdhd, Sec61a2, Secisbp2l, Selenoo, Senp7, Sipa1l3, Slc16a2, Slc16a4, Slc2a13, Slc35f2, Slc4a2, Slc5a2, Slc6a8, Smarce1, Smg5, Snap47, Spaca5, Spata2, Ssbp3, Ssu72, Stx6, Stxbp6, Sugp1, Tab1, Tab2, Tango6, Tarbp2, Tatdn1, Tbc1d5, Tcaim, Tcp11l2, Tgoln2, Tgtp2, Themis2, Thy1, Tle5, Tmem143, Tmem167b, Tmem201, Tnfaip2, Tor1b, Trank1, Trip4, Tssc4, Tubb1, Ubiad1, Uck2, Ugt2b5, Uimc1, Unkl, Utp18, Vangl1, Veph1, Vwa1, Wdr20, Zgpat, Zfp830 (PMID 36851058)
- Hmox1, Nfe2l2, Nqo1 (PMID 33475796)
- Gpx1 (PMID 11672444)

The compound results in increased expression of protein:
- Abcc4, Abhd4, Adam22, Adgrg1, Ahsg, Aldh1a1, Aldh1a7, Apoa2, Aqp1, Aqp3, Asb9, Atp5f1e, Atp5mc1, Atp5pd, Atp6v1g3, Atrx, Bag2, Brox, C9orf72, Catsper1, Cbx3, Ccdc175, Cd81, Cd82, Cdc37l1, Cdk7, Chil3, Chp1, Clca3a1, Cldn8, Clk3, Cnot7, Creg1, Csrp1, Cwf19l1, Cyb5b, Cyp4a10, Cyp4a14, Dnah17, Dnajb14, Dnajc5, Dock4, Dstn, Eif4e2, Elovl7, Emcn, Espn, Fbxl17, Fbxo44, Folr1, Gfod2, Gga1, Gjb1, Gnl3, Grn, Gstm7, Hamp, Hebp1, Hmgb3, Hmgcs2, Hnrnpdl, Irag1, Itih3, Jak2, Jtb, Kctd10, Kif4, Krt6a, Lgalsl, Lyrm7, Map2k1, Marchf4, Maz, Mbnl1, Mettl1, Mif4gd, Mkln1, Mocs2, Mre11a, Mrpl1, Mrpl30, Mrps25, Mta3, Nemp1, Nfyb, Nipsnap3b, Nmt2, Nqo1, Nsmce3, Nudt7, Oxa1l, Pck1, Pdk4, Pdlim3, Pdpn, Ptms, Ranbp1, Reep5, Reep6, Rnase4, Rpl17, Rpusd4, Rybp, Sar1a, Scnn1b, Senp3, Serpina3m, Serpina3n, Sgk2, Sik3, Slc10a2, Slc16a1, Slc25a46, Slc2a2, Slc39a14, Slc39a8, Slc51a, Slc7a13, Snrpf, Srsf3, Ssh2, Taf4b, Them6, Tmbim1, Tmem106b, Tmem230, Tmem51, Tpm4, Tstd3, Txn2, Uba52, Unc13b (PMID 36851058)
- Ddit3, Nfe2l2 (PMID 20826540)
- Gpt (PMID 33475796)

The compound results in increased activity of protein:
- Dao (PMID 33475796)
- Gpt (PMID 15496407)
- Nfe2l2 (PMID 16962985)
- Sod2 (PMID 11672444)

The compound results in increased phosphorylation of protein:
- Akt1, Mapk1, Mapk3 (PMID 20826540)

The compound results in increased cleavage of protein:
- Casp3 (PMID 15496407)
- Casp9 (PMID 20826540)
- Gsdme (PMID 38128689)

The compound affects the expression of mRNA:
- Bax, Bcl2 (PMID 26785375)

The compound results in decreased activity of protein:
- Cat (PMID 26785375)
- Sod1 (PMID 11672444)

Interactions in context:
- PROP1 protein affects the reaction [the compound results in increased phosphorylation of AKT1 protein] (PMID 20826540)
- [the compound co-treated with procyanidin B2] results in increased expression of ATG12 mRNA (PMID 27057282)
- procyanidin B2 affects the reaction [the compound affects the expression of BAX mRNA] (PMID 27057282)
- procyanidin B2 affects the reaction [the compound affects the expression of BCL2 mRNA] (PMID 27057282)
- procyanidin B2 inhibits the reaction [the compound results in increased expression of BCL2L11 mRNA] (PMID 27057282)
- [the compound co-treated with procyanidin B2] results in increased expression of BECN1 mRNA (PMID 27057282)
- [Antioxidants results in decreased susceptibility to the compound] which results in decreased expression of CASP3 mRNA (PMID 32536062)
- the compound results in increased cleavage of and results in increased activity of CASP3 protein (PMID 18164269)
- procyanidin B2 inhibits the reaction [the compound results in increased expression of CASP3 mRNA] (PMID 27057282)
- TXN2 protein affects the reaction [the compound results in increased cleavage of and results in increased activity of CASP3 protein] (PMID 18164269)
- [Antioxidants results in decreased susceptibility to the compound] which results in decreased expression of CASP8 mRNA (PMID 32536062)
- the compound results in increased cleavage of and results in increased activity of CASP9 protein (PMID 18164269)
- PROP1 protein affects the reaction [the compound results in increased cleavage of CASP9 protein] (PMID 20826540)
- TXN2 protein affects the reaction [the compound results in increased cleavage of and results in increased activity of CASP9 protein] (PMID 18164269)
- 3,4-dihydroxyphenylethanol inhibits the reaction [the compound results in decreased activity of CAT protein] (PMID 36572071)
- 3,4-dihydroxyphenylethanol inhibits the reaction [the compound results in decreased expression of CAT mRNA] (PMID 36572071)
- CAT protein inhibits the reaction [[POR protein results in increased metabolism of the compound] which results in increased abundance of Hydrogen Peroxide] (PMID 21215309)
- procyanidin B2 inhibits the reaction [the compound results in decreased activity of CAT protein] (PMID 27057282)
- Ascorbic Acid inhibits the reaction [the compound results in increased activity of DAO protein] (PMID 33475796)
- PROP1 protein affects the reaction [the compound results in increased expression of DDIT3 mRNA] (PMID 20826540)
- PROP1 protein affects the reaction [the compound results in increased expression of DDIT3 protein] (PMID 20826540)
- PROP1 protein affects the reaction [the compound results in increased expression of EGR1 mRNA] (PMID 20826540)
- PROP1 protein affects the reaction [the compound results in increased expression of FOS mRNA] (PMID 20826540)
- procyanidin B2 inhibits the reaction [the compound results in increased expression of FOXO1 mRNA] (PMID 27057282)
- [KEAP1 gene mutant form inhibits the reaction [the compound results in decreased abundance of Glutathione]] which results in increased expression of GCLC mRNA (PMID 22762311)
- GLRX gene mutant form results in increased susceptibility to the compound (PMID 17893043)
- Ascorbic Acid inhibits the reaction [the compound results in increased expression of GPT protein] (PMID 33475796)
- Ellagic Acid inhibits the reaction [the compound results in increased activity of GPT protein] (PMID 35268077)
- Ellagic Acid inhibits the reaction [the compound results in decreased expression of GPX1 mRNA] (PMID 35268077)
- GPX1 gene mutant form results in increased susceptibility to the compound (PMID 15182862)
- GPX1 protein affects the reaction [the compound results in decreased activity of SOD1 protein] (PMID 11672444)
- GPX1 protein affects the reaction [the compound results in increased abundance of F2-Isoprostanes] (PMID 10490281)
- GPX1 protein affects the reaction [the compound results in increased activity of SOD2 protein] (PMID 11672444)
- GPX1 protein affects the reaction [S-Nitroso-N-Acetylpenicillamine promotes the reaction [the compound results in decreased activity of SOD1 protein]] (PMID 11672444)
- GPX1 protein affects the reaction [S-Nitroso-N-Acetylpenicillamine promotes the reaction [the compound results in increased activity of SOD2 protein]] (PMID 11672444)
- GPX1 protein affects the susceptibility to the compound (PMID 11672444)
- GPX1 protein affects the susceptibility to [the compound co-treated with S-Nitroso-N-Acetylpenicillamine] (PMID 11672444)
- GPX1 protein results in decreased susceptibility to the compound (PMID 11568445)
- GPX1 protein results in increased susceptibility to the compound (PMID 10490281)
- S-Nitroso-N-Acetylpenicillamine promotes the reaction [the compound results in decreased expression of GPX1 protein] (PMID 11672444)
- [3,4-dihydroxyphenylethanol co-treated with the compound] results in decreased expression of GPX2 mRNA (PMID 36572071)
- Deferoxamine inhibits the reaction [the compound results in increased cleavage of GSDME protein] (PMID 38128689)
- Ascorbic Acid inhibits the reaction [the compound results in decreased expression of HMOX1 protein] (PMID 33475796)
- Ellagic Acid inhibits the reaction [the compound results in decreased expression of HMOX1 mRNA] (PMID 35268077)
- PROP1 protein affects the reaction [the compound results in increased expression of HMOX1 mRNA] (PMID 20826540)
- the compound promotes the reaction [[Lipopolysaccharides co-treated with IFNG protein] results in increased metabolism of Nitric Oxide] (PMID 11498278)
- IGF1R protein results in increased susceptibility to the compound (PMID 22132081)
- KEAP1 gene mutant form inhibits the reaction [the compound results in decreased abundance of Glutathione] (PMID 22762311)
- KEAP1 gene mutant form inhibits the reaction [NFE2L2 gene mutant form results in increased susceptibility to the compound] (PMID 22762311)
- [the compound co-treated with procyanidin B2] results in increased expression of MAP1LC3B mRNA (PMID 27057282)
- PROP1 protein affects the reaction [the compound affects the phosphorylation of MAPK9 protein] (PMID 20826540)
- PROP1 protein affects the reaction [the compound results in decreased expression of MT1 mRNA] (PMID 20826540)
- PROP1 protein affects the reaction [the compound results in decreased expression of MT2 mRNA] (PMID 20826540)
- Ascorbic Acid inhibits the reaction [the compound results in decreased expression of NFE2L2 protein] (PMID 33475796)
- [Ellagic Acid co-treated with the compound] results in increased expression of NFE2L2 mRNA (PMID 35268077)
- Ellagic Acid inhibits the reaction [the compound results in decreased expression of NFE2L2 mRNA] (PMID 35268077)
- NFE2L2 gene mutant form promotes the reaction [the compound results in decreased abundance of Glutathione] (PMID 22762311)
- NFE2L2 gene mutant form results in increased susceptibility to the compound (PMID 16962985, 22762311)
- NFE2L2 results in decreased susceptibility to the compound (PMID 23056183)
- PROP1 protein affects the reaction [the compound results in increased expression of NFE2L2 protein] (PMID 20826540)
- Ascorbic Acid inhibits the reaction [the compound results in decreased expression of NQO1 protein] (PMID 33475796)
- Ellagic Acid inhibits the reaction [the compound results in decreased expression of NQO1 mRNA] (PMID 35268077)
- PROP1 protein affects the reaction [the compound results in increased expression of NQO1 mRNA] (PMID 20826540)
- [the compound co-treated with procyanidin B2] results in increased expression of PIK3C3 mRNA (PMID 27057282)
- Dimethyl Sulfoxide inhibits the reaction [[POR protein results in increased metabolism of the compound] which results in increased abundance of Hydroxyl Radical] (PMID 21215309)
- diphenyleneiodonium inhibits the reaction [[POR protein results in increased metabolism of the compound] which results in increased abundance of Hydrogen Peroxide] (PMID 21215309)
- diphenyleneiodonium inhibits the reaction [[POR protein results in increased metabolism of the compound] which results in increased abundance of Hydroxyl Radical] (PMID 21215309)
- diphenyleneiodonium inhibits the reaction [[POR protein results in increased metabolism of the compound] which results in increased abundance of Superoxides] (PMID 21215309)
- diphenyleneiodonium inhibits the reaction [[POR protein results in increased metabolism of the compound] which results in increased metabolism of NADP] (PMID 21215309)
- POR protein results in increased metabolism of the compound (PMID 21215309)
- [POR protein results in increased metabolism of the compound] which results in increased abundance of Hydrogen Peroxide (PMID 21215309)
- [POR protein results in increased metabolism of the compound] which results in increased abundance of Hydroxyl Radical (PMID 21215309)
- [POR protein results in increased metabolism of the compound] which results in increased abundance of Superoxides (PMID 21215309)
- [POR protein results in increased metabolism of the compound] which results in increased metabolism of NADP (PMID 21215309)
- PROP1 gene mutant form results in decreased susceptibility to the compound (PMID 19414510)
- PROP1 protein affects the susceptibility to the compound (PMID 20826540)
- S-Nitroso-N-Acetylpenicillamine promotes the reaction [the compound results in decreased activity of SOD1 protein] (PMID 11672444)
- S-Nitroso-N-Acetylpenicillamine promotes the reaction [the compound results in increased activity of SOD2 protein] (PMID 11672444)
- TXN2 protein results in decreased susceptibility to the compound (PMID 18164269)

Effects on cell and tissue processes:
- Antioxidants inhibits the reaction [the compound results in increased 2-oxoglutarate metabolic process], in Liver (PMID 32536062)
- Antioxidants inhibits the reaction [[the compound results in increased 2-oxoglutarate metabolic process] which results in increased L-aspartate:2-oxoglutarate aminotransferase activity], in Liver (PMID 32536062)
- the compound results in increased 2-oxoglutarate metabolic process, in Liver (PMID 32536062)
- [the compound results in increased 2-oxoglutarate metabolic process] which results in increased L-aspartate:2-oxoglutarate aminotransferase activity, in Liver (PMID 32536062)
- the compound affects adenine metabolic process, in Kidney (PMID 36851058)
- [the compound affects adenine metabolic process] which results in decreased abundance of Adenine, in Kidney (PMID 36851058)
- [Ellagic Acid co-treated with the compound] results in decreased alkaline phosphatase activity, in Jejunum (PMID 35268077)

Compound: Diquat (MeSH D004178)
